GAS7 (Homo sapiens): relations recorded in Comparative Toxicogenomics Database
Pathway Commons computed the links between genes from records about chemicals. Many just mean that two genes share a chemical or a treatment in the cited papers.

GAS7 has its expression controlled by MIRLET7A1 [PMID 30713602]; NOG [PMID 27188386].
GAS7 is affected by 2,3,7,8-tetrachlorodibenzodioxine [PMID 20819909, 21296121]; 4,4'-sulfonyldiphenol [PMID 31601247]; Aflatoxin B2 alpha [PMID 30157460]; Arsenic [PMID 25304211]; Arsenic Trioxide [PMID 15894607]; FR900359 [PMID 37730182]; FREE Fe [PMID 20368581]; Iron [PMID 20368581]; Lactic Acid [PMID 30851411]; Mercury [PMID 16823088]; N(alpha)-methyl-L-tryptophan [PMID 31054353]; Vitamin D metabolite [PMID 20368581]; aflatoxin B1 [PMID 27153756, 30157460]; all-trans-retinoic acid [PMID 15894607, 16140955, 33167477]; benzo[a]pyrene [PMID 20064835, 27901495, 30157460]; benzo[e]pyrene [PMID 30157460]; bis(2-ethylhexyl) phthalate [PMID 31163220]; bisphenol A [PMID 31601247]; bortezomib [PMID 20977926]; calcitriol [PMID 26485663]; cannabidiol [PMID 30713602]; cisplatin [PMID 27594783]; dorsomorphin [PMID 27188386]; doxorubicin [PMID 29803840]; entinostat [PMID 27188386].
GAS7 is affected by folic acid [PMID 21867686]; fulvestrant [PMID 31601247]; methapyrilene [PMID 30157460]; methylmercury chloride [PMID 28001369]; panobinostat [PMID 26272509, 27188386]; phenylmercury acetate [PMID 27188386]; protein kinase inhibitor [PMID 28003376]; sodium dichromate [PMID 17685462]; sulforaphane [PMID 26833863]; testosterone [PMID 33359661]; thiophenes [PMID 16140955]; trichostatin A [PMID 24935251]; valproic acid [PMID 23179753, 24383497, 25979313, 26272509, 27188386, 28001369]; vorinostat [PMID 26272509, 27188386].